Reaction: 8 tetradecanoyl-CoA (MNXM1104283) = 7 R group 1 Coenzyme A homo sapiens (MNXM5286)
Not balanced or not checked.
Compounds:
- tetradecanoyl-CoA (MNXM1104283; chebi:57385), C35H58N7O17P3S, charge -4, SMILES CCCCCCCCCCCCCC(=O)SCCNC(=O)CCNC(=O)[C@H](O)C(C)(C)COP(=O)([O-])OP(=O)([O-])OC[C@H]1O[C@@H](N2C=NC3=C2N=CN=C3N)[C@H](O)[C@@H]1OP(=O)([O-])[O-]
- R group 1 Coenzyme A homo sapiens (MNXM5286; biggM:R1coa_hs), C22H31N7O17P3S*, charge -4, SMILES [*]C(=O)SCCNC(=O)CCNC(=O)[C@H](O)C(C)(C)COP(=O)([O-])OP(=O)([O-])OC[C@H]1O[C@@H](N2C=NC3=C2N=CN=C3N)[C@H](O)[C@@H]1OP(=O)([O-])[O-]

The same reaction in each source database:
- BiGG: 0.875 R group 1 Coenzyme A homo sapiens = Tetradecanoyl-CoA (n-C14:0CoA)

Names: R group artificial flux

Source identifiers: BiGG ARTFR13
MetaNetX MNXR142627
